Possible Homo sapiens genes, matched automatically to the figure's text: STAT6, STAT2, STAT1, STAT5B, STAT5A, STAT4, STAT3

Caption: JAK/STAT signaling pathway. Cytokine binds with the target receptor; this causes dimerization of receptor chains and the juxtaposition of JAKs, and their reciprocal phosphorylation. Once activated, JAKs phosphorylate the intra-cytoplasmic regions of the cytokine receptor; creating a docking site for cytoplasmatic STATs that once joined with the receptor are activated by JAK phosphorylation in a tyrosine residue. STATs dimers act as transcriptional factors recognizing specific DNA sequences.
Paper: Signal Transducers and Activators of Transcription (STAT) Family Members in Helminth Infections. Mireya Becerra-Díaz, et al. Int J Biol Sci. 2011;7(9):1371-1381. PMC3221944, F2
Pathway figure: JAK/STAT signaling pathway
